Pathway figure: Proposed molecular mechanism of miR-125b driven profibrogenic pathway
Paper: MiR-125b is Critical for Fibroblast-to-Myofibroblast Transition and Cardiac Fibrosis. Varun Nagpal, et al. Circulation. ;133(3):291-301. PMC5446084, Figure 8
Automatic matches of the figure's words to Homo sapiens gene names (unchecked): TGFB3, TP53, TGFB1, TGFB2, APLN

Caption: Proposed molecular mechanism of miR-125b driven profibrogenic pathway. Upon cardiac stress, Ang II-TGF-β profibrotic signaling is activated, which in turn results in the induction of miR-125b expression. Increased miR-125b expression is responsible for the suppression of apelin and p53, resulting in augmented FMT, and fibroblast proliferation. Collectively, miR-125b has a concomitant effect on other important cellular processes including epistatic regulation of proliferation and TGF-β pathways, thereby promoting cardiac fibrosis.
